Glycan: (Gal)5 (Glc)1 (GlcNAc)5 (Man)3
KEGG glycan G03774

Properties
  Mass: 2493.3
  Composition: (Gal)5 (Glc)1 (GlcNAc)5 (Man)3

Cross-references
  CCSD
  GlyTouCan: G51813XC
  JCGGDB: JCGG-STR010443
